# o-Methoxyphenol
KEGG compound C01502
Also called: Guaiacol; Catechol mono methyl ether; 2-Methoxyphenol

Properties
  Formula: C7H8O2
  Exact mass: 124.0524
  Mol weight: 124.14

Reactions
  S-Adenosyl-L-methionine + Catechol <=> S-Adenosyl-L-homocysteine + o-Methoxyphenol (R00827, EC 2.1.1.6)
  1-(3,4-Dimethoxyphenyl)-2-(2-methoxyphenoxy)propane-1,3-diol + Hydrogen peroxide <=> Veratraldehyde + o-Methoxyphenol + Glycolaldehyde + H2O (R11501, EC 1.11.1.14)
  1-(4-Hydroxy-3-methoxyphenyl)-2-(2-methoxyphenoxy)propane-1,3-diol + Hydrogen peroxide <=> 4-Hydroxy-3-methoxy-benzaldehyde + o-Methoxyphenol + Glycolaldehyde + H2O (R11503, EC 1.11.1.16)
  o-Methoxyphenol + [Reduced NADPH---hemoprotein reductase] + Oxygen <=> Catechol + [Oxidized NADPH---hemoprotein reductase] + Formaldehyde + H2O (R12301, EC 1.14.14.-)

Pathways
  Aminobenzoate degradation (map00627)
  Microbial metabolism in diverse environments (map01120)

Comment
  Same as: D00117

Cross-references
  CAS: 90-05-1
  PubChem: 4671
  ChEBI: 28591
  KNApSAcK: C00002654 C00029459
  PDB-CCD: JZ3[PDBj]
  J-GLOBAL: J3.217D
